Tumor suppressor pathways control Mdm2 function
The Mdm2–p53 relationship evolves: Mdm2 swings both ways as an oncogene and a tumor suppressor. James J. Manfredi. Genes Dev. 2010 Aug 1;24(15):1580-1589. PMC2912554, Figure 6

Tumor suppressor pathways control Mdm2 function. The p14ARF protein is a negative regulator of Mdm2 function and is transcriptionally controlled by the E2F family. The RB pathway regulates E2F function. Multiple components of this pathway have been shown to play a role in human cancer as either oncogenes (Cyclin D, Cdk4, and Cdk6) or tumor suppressors (p16INK4A and pRB). TGFβ signaling can also exert a suppressor effect via transcriptional up-regulation of the cyclin-dependent kinase inhibitor p15INK4B. It should also be noted that TGFβ signaling has been implicated in regulating p14ARF expression more directly via the direct interaction of Smad proteins with the ARF genomic locus ().

Automatic matches of the figure's words to Homo sapiens gene names (unchecked): CDK6, CDK4, SMAD2, SMAD3, MDM2
